RHEA:50228: resorcinol 4-hydroxylase (FADH2)

Enzyme classification: EC 1.14.14.27, resorcinol 4-hydroxylase (FADH2)
Equation: resorcinol + FADH2 + O2 = benzene-1,2,4-triol + FAD + H2O + H(+)
Left side:
- resorcinol: CHEBI:27810; formula C6H6O2, charge 0; SMILES Oc1cccc(O)c1
- FADH2 [FADH2(2−)]: CHEBI:58307; formula C27H33N9O15P2, charge -2; SMILES Cc1cc2c(cc1C)N(C[C@H](O)[C@H](O)[C@H](O)COP(=O)([O-])OP(=O)([O-])OC[C@H]1O[C@@H](n3cnc4c(N)ncnc43)[C@H](O)[C@@H]1O)c1[nH]c(=O)[nH]c(=O)c1N2
- O2 [dioxygen]: CHEBI:15379; formula O2, charge 0; SMILES O=O
Right side:
- benzene-1,2,4-triol: CHEBI:16971; formula C6H6O3, charge 0; SMILES Oc1ccc(O)c(O)c1
- FAD [FAD(3−)]: CHEBI:57692; formula C27H30N9O15P2, charge -3; SMILES Cc1cc2nc3c(=O)[n-]c(=O)nc-3n(C[C@H](O)[C@H](O)[C@H](O)COP(=O)([O-])OP(=O)([O-])OC[C@H]3O[C@@H](n4cnc5c(N)ncnc54)[C@H](O)[C@@H]3O)c2cc1C
- H2O [water]: CHEBI:15377; formula H2O, charge 0; SMILES O
- H(+) [hydron]: CHEBI:15378; formula H, charge 1; SMILES [H+]
Reaction SMILES (left to right): OC1=CC=CC(O)=C1.CC1=CC2=C(C=C1C)N(C[C@H](O)[C@H](O)[C@H](O)COP(=O)([O-])OP(=O)([O-])OC[C@H]1O[C@@H](N3C=NC4=C3N=CN=C4N)[C@H](O)[C@@H]1O)C1=C(N2)C(=O)NC(=O)N1.O=O>>OC1=CC(O)=C(O)C=C1.CC1=CC2=C(C=C1C)N(C[C@H](O)[C@H](O)[C@H](O)COP(=O)([O-])OP(=O)([O-])OC[C@H]1O[C@@H](N3C=NC4=C3N=CN=C4N)[C@H](O)[C@@H]1O)C1=NC(=O)[N-]C(=O)C1=N2.[H]O[H].[H+]
Status: approved, chemically balanced.
Cross-references: MetaCyc R307-RXN; KEGG R11348

Enzymes curated in Swiss-Prot (1 proteins, 1 organisms):
- Rhizobium sp. (strain MTP-10005): graA, FADH(2)-dependent resorcinol hydroxylase, oxygenase component (A1IIX2; physiological direction left-to-right; experimental; PMID:17158677)

Literature: PMID:17158677, PMID:1280
